phoQ
Salmonella typhimurium, iPTMnet

Note: the organism is that of the substrates

Substrates (phosphorylation sites) (1):
- phoQ: H277 (UniProt); PMID 12507481, 11160113
